Pathway figure: Reconstruction of hexuronate and aldarate utilization metabolic pathways and regulons in proteobacteria
Paper: Novel Metabolic Pathways and Regulons for Hexuronate Utilization in Proteobacteria. Jason T. Bouvier, et al. J Bacteriol. 2019 Jan 15;201(2):e00431-18. PMC6304669, F1

Caption: Reconstruction of hexuronate and aldarate utilization metabolic pathways and regulons in proteobacteria. The oxidative pathway for utilization of d-glucoronate and d-galacturonate (hexuronates) described in this work in the Burkholderiaceae, Comamonadaceae, Halomonadaceae, and Pseudomonadaceae feeds the downstream catabolic pathway for d-glucarate and meso-galactarate (aldarates). Two alternative aldarate catabolic pathways were described for E. coli (GarR-GarL) and Acinetobacter baylyi (KdgD and KgsD). The alternative hexuronate catabolic pathway known in E. coli and several other lineages of proteobacteria is shown in the gray box. Four novel TFs identified in this work as cognate regulators of the hexuronate and aldarate utilization pathway genes are shown in colored ovals, and their predicted target genes are marked by circles of corresponding colors. Numbers in circles show the number of genomes where the target gene is preceded by a candidate binding site for GguR (black), GudR (blue), UdhR (purple), and GulR (green) regulators. Known and predicted transporters for hexuronates and aldarates are shown in the pink box. New transporters and enzymes identified in this work are marked with an asterisk.
